VPS61 (SGD:S000002543)
GO-CAM causal activity model. Organism: Saccharomyces cerevisiae S288C.

Annotated activities:
- VPS61 has no recorded molecular function [no data found: GO_REF:0000015]
- VPS61 acts in protein targeting to vacuole [high throughput mutant phenotypic: PMID 12134085]
Other statements:
- VPS61 has no recorded location [no data found: GO_REF:0000015]